Reaction: Uridine <-> Uridine (SABIO-RK)

Escherichia coli: enzyme, nupG (P0AFF4). Source: Purification and properties of the Escherichia coli nucleoside transporter NupG, a paradigm for a major facilitator transporter sub-family (PMID 15513740).
  Uridine => Uridine
Homo sapiens: enzyme, SLC28A3 (Q9HAS3). Source: Identification and functional characterization of variants in human concentrative nucleoside transporter 3, hCNT3 (SLC28A3), arising from single nucleotide polymorphisms in coding regions of the hCNT3 gene (PMID 15861042).
  Uridine => Uridine; recombinant; pH 7.4, 20 °C; Km(Uridine) 1.7e-06 ± 3e-07 M, Vmax 2.337e-08 ± 4.767e-09 mol s^-1 g^-1, concentration(Uridine) 5e-07 to 0.0001 M
  Uridine => Uridine
Homo sapiens:
  Uridine => Uridine; rate law Michaelis-Menten; recombinant; pH 7.5, 20 °C; concentration(Uridine) 0 to 0.001 M, Km(Uridine) 2.16e-05 ± 5.4e-06 M
Sus scrofa: enzyme. Source: High-affinity, equilibrative nucleoside transporter of pig kidney cell line (PK-15) (PMID 1379470).
  Uridine => Uridine; tissue PK-15 cell; 25 °C; Vmax 2.39e-06 ± 2.4e-07 M s^-1, Km(Uridine) 4.4e-05 ± 1.2e-05 M
  Uridine => Uridine; tissue PK-15 cell; 25 °C; Vmax 1.86e-06 ± 8e-08 M s^-1, concentration(Uridine) 5e-05 to 0.0016 M, Km(Uridine) 3.2e-05 ± 1.1e-05 M